Tricarboxylic acid cycle in Rhizobium meliloti (strain 1021) (Ensifer meliloti) (Sinorhizobium meliloti)

Class: Carbohydrate metabolism

Sub-pathway: (S)-malate from fumarate
Step 1 of 1: Fumarate hydratase class II, gene fumC (R01859), UniProt Q92PB6, EC 4.2.1.2
  (S)-malate = fumarate + H2O [RHEA:12460]
  Location: Cytoplasm
  Function: Involved in the TCA cycle. Catalyzes the stereospecific interconversion of fumarate to L-malate.
  Evidence for the pathway: by sequence model

Sub-pathway: isocitrate from oxaloacetate
Step 1 of 2: Citrate synthase, gene gltA (R01509), UniProt O33915, EC 2.3.3.16
  oxaloacetate + acetyl-CoA + H2O = citrate + CoA + H(+) [RHEA:16845]

Sub-pathway: succinate from succinyl-CoA (ligase route)
Step 1 of 1: Succinate--CoA ligase [ADP-forming] subunit beta, gene sucC (R03055), UniProt Q9EYG9, EC 6.2.1.5
  succinyl-CoA + ADP + phosphate => succinate + ATP + CoA [RHEA:17661]
  succinyl-CoA + GDP + phosphate => GTP + succinate + CoA [RHEA:22120]
  Cofactors: Mg(2+)
  Evidence for the pathway: by sequence model
